Pathway figure: Extracellular vesicles as potential biomarkers for alcohol- and drug-induced liver injury and their therapeutic applications
Paper: Extracellular vesicles as potential biomarkers for alcohol- and drug-induced liver injury and their therapeutic applications. Young-Eun Cho, et al. Pharmacol Ther. 2018 Jul;187:180-194. PMC5992092, F3
Automatic matches of the figure's words to Homo sapiens gene names (unchecked): CD40LG, HSP90AA1, BAX

Caption: EVs produced after alcohol exposures can be taken up by recipient hepatocytes, leading to inhibition of cell proliferation and enhancement of cell death signals in recipient cells. The EVs secreted from alcohol-exposed rodents and patients with ALD contain increased amounts of miR-122 and miR-155, that could stimulate hepatic inflammation. CD40L- and Hsp90-enriched EVs activated the hepatic monocytes/macrophages. The EVs from alcohol or acetaminophen-exposed rodents are functional and can promote cell death by activating the apoptosis signaling pathway, including phospho-JNK, proapoptotic Bax and activated, cleaved caspase-3 in recipient hepatocytes.
